SynGO synapse annotation of Kif5a
GO-CAM causal activity model. Organism: Mus musculus.
Rationale: Fig.1/2 GRIP1 acts a KIF5A-binding scaffolding protein for GluR2 in vivo. Fig.3 OE of dom neg KIF5A construct competed with the intrinsic KIF5GRIP1 complex and reduced the amounts of GRIP1 and GluR2 in synapses: "The GFP-KHCCBD construct competed with the intrinsic KIF5-GRIP1 complex (Fig. 3b), and reduced the amounts of GRIP1 (Fig. 3c) and GluR2 in the synapses (Fig. 3e). Control KIF17 tail expression did not abolish GluR2 in the synapses (Fig. 3f)". Experimental description: - Dissociated neurons are of rat species: "Biochemical analysis of dominant negative constructs was from mid-density-cultured rat brain neuron" - Over-expressed protein is of mouse species: "As would be expected if this complex is functional, both gene targeting and dominant negative experiments of heavy chains of mouse kinesin showed abnormal localization of GRIP1"
Gene products: Kif5a

Annotated activities:
1. activity of Kif5a [cell-based assay, confocal microscopy, over expression analysis: PMID 11986669]
   part of: anterograde dendritic transport of neurotransmitter receptor complex (occurs in brain) [PMID 11986669]